Automatic matches of the figure's words to Homo sapiens gene names (unchecked): NFKB1, RELA, SYT1, GORASP1, WNK1, CXCL10, CXCL11, CXCL12, CXCL13, CXCL14, CXCL9, PF4, CXCL1, CXCL2, CXCL3, CXCL5, CXCL6, CXCL8, PPBP, HNMT, KMT5AP1, SETD7

Caption: Hyperglycemia and NF-kB pathway activation. Endothelial cells exposed to transient hyperglycemia are characterized by the persistence of NFκB-p65 gene (RELA) activation, induced by DNA demethylation of the NF-κB promoter at CpGs islands through TET2 upregulation. Hyperglycemia activates the NF-κB-p65 gene in endothelial cells also by mono-methylation of lysine 4 on histone 3 (H3K4m1) through histone methyltransferase Set7 and demethylation of H3K9 on the p65 promoter by lysine-specific demethylase 1. Hyperglycemia also influences the SUMOylation of I B , which is the main inhibitor of NF-κB dimers: when IκBα is SUMOylated, it is resistant to ubiquitin-induced degradation, and it inhibits NF-κB; in high glucose conditions, SUMOylation of I B is decreased, with consequent activation of the NF-κB pathway. NF-κB upregulation leads to increasing its gene targets, causing vascular inflammation and atherosclerosis. NF-kB, Nuclear Factor κB; TET2, Ten-eleven translocation 2; IκBα, nuclear factor of kappa light polypeptide gene enhancer in B-cells inhibitor alpha; HMT, Histone lysine methyltransferase; H3K9 demethylation, Demethylation of Histone H3 at Lysine 9; and H3K4m1, Monomethylation on lysine 4 of histone H3.
Paper: Epigenetic Modifications and Non-Coding RNA in Diabetes-Mellitus-Induced Coronary Artery Disease: Pathophysiological Link and New Therapeutic Frontiers. Francesca Romana Prandi, et al. Int J Mol Sci. 2022 May;23(9):4589. PMC9105558, F3
Pathway figure: Epigenetic Modifications and Non-Coding RNA in Diabetes-Mellitus-Induced Coronary Artery Disease: Pathophysiological Link and New Therapeutic Frontiers
